Curated chemical-gene interactions, Comparative Toxicogenomics Database (part 3 of 7)
Organism: Mus musculus

- [the compound results in increased abundance of Arsenic] which results in increased expression of CROT mRNA (PMID 37759824)
- Metformin inhibits the reaction [[the compound results in increased abundance of Arsenic] which results in increased expression of CRP protein] (PMID 37759824)
- Resveratrol inhibits the reaction [[the compound results in increased abundance of Arsenic] which results in increased expression of CRP protein] (PMID 37759824)
- [the compound results in increased abundance of Arsenic] which results in increased expression of CRP protein (PMID 37759824)
- [the compound co-treated with sodium arsenite co-treated with monomethylarsonic acid co-treated with Cacodylic Acid] results in increased expression of CRPPA mRNA (PMID 34876320)
- [the compound co-treated with sodium arsenite co-treated with monomethylarsonic acid co-treated with Cacodylic Acid] results in increased expression of CRTAM mRNA (PMID 34876320)
- [the compound co-treated with sodium arsenite co-treated with monomethylarsonic acid co-treated with Cacodylic Acid] results in decreased expression of CRY1 mRNA (PMID 34876320)
- [the compound co-treated with sodium arsenite co-treated with monomethylarsonic acid co-treated with Cacodylic Acid] results in increased expression of CSRNP2 mRNA (PMID 34876320)
- [the compound co-treated with sodium arsenite co-treated with monomethylarsonic acid co-treated with Cacodylic Acid] results in increased expression of CTNNA3 mRNA (PMID 34876320)
- [the compound co-treated with sodium arsenite co-treated with monomethylarsonic acid co-treated with Cacodylic Acid] results in increased expression of CXCL10 mRNA (PMID 34876320)
- [the compound co-treated with sodium arsenite co-treated with monomethylarsonic acid co-treated with Cacodylic Acid] results in increased expression of CXCL9 mRNA (PMID 34876320)
- [the compound co-treated with sodium arsenite co-treated with monomethylarsonic acid co-treated with Cacodylic Acid] results in increased expression of CYBB mRNA (PMID 34876320)
- [the compound co-treated with sodium arsenite co-treated with monomethylarsonic acid co-treated with Cacodylic Acid] results in decreased expression of CYP1A1 mRNA (PMID 34876320)
- [the compound co-treated with sodium arsenite co-treated with monomethylarsonic acid co-treated with Cacodylic Acid] results in increased expression of CYP4F18 mRNA (PMID 34876320)
- [the compound co-treated with sodium arsenite co-treated with monomethylarsonic acid co-treated with Cacodylic Acid] results in increased expression of DAB1 mRNA (PMID 34876320)
- [the compound co-treated with sodium arsenite co-treated with monomethylarsonic acid co-treated with Cacodylic Acid] results in increased expression of DBP mRNA (PMID 34876320)
- [the compound co-treated with sodium arsenite co-treated with monomethylarsonic acid co-treated with Cacodylic Acid] results in increased expression of DCLK3 mRNA (PMID 34876320)
- [the compound co-treated with sodium arsenite co-treated with monomethylarsonic acid co-treated with Cacodylic Acid] results in increased expression of DEF6 mRNA (PMID 34876320)
- [the compound co-treated with sodium arsenite co-treated with monomethylarsonic acid co-treated with Cacodylic Acid] results in decreased expression of DEFA21 mRNA (PMID 34876320)
- [the compound co-treated with sodium arsenite co-treated with monomethylarsonic acid co-treated with Cacodylic Acid] results in decreased expression of DEFA22 mRNA (PMID 34876320)
- [the compound co-treated with sodium arsenite co-treated with monomethylarsonic acid co-treated with Cacodylic Acid] results in decreased expression of DEFA29 mRNA (PMID 34876320)
- [the compound co-treated with sodium arsenite co-treated with monomethylarsonic acid co-treated with Cacodylic Acid] results in decreased expression of DEFA34 mRNA (PMID 34876320)
- [the compound co-treated with sodium arsenite co-treated with monomethylarsonic acid co-treated with Cacodylic Acid] results in decreased expression of DEFA36 mRNA (PMID 34876320)
- [the compound co-treated with sodium arsenite co-treated with monomethylarsonic acid co-treated with Cacodylic Acid] results in decreased expression of DEFA40 mRNA (PMID 34876320)
- [the compound co-treated with sodium arsenite co-treated with monomethylarsonic acid co-treated with Cacodylic Acid] results in decreased expression of DEFA41 mRNA (PMID 34876320)
- [the compound co-treated with sodium arsenite co-treated with monomethylarsonic acid co-treated with Cacodylic Acid] results in decreased expression of DEFA42 mRNA (PMID 34876320)
- [the compound co-treated with sodium arsenite co-treated with monomethylarsonic acid co-treated with Cacodylic Acid] results in increased expression of DHCR7 mRNA (PMID 34876320)
- [the compound co-treated with sodium arsenite co-treated with monomethylarsonic acid co-treated with Cacodylic Acid] results in decreased expression of DHRS9 mRNA (PMID 34876320)
- [the compound co-treated with sodium arsenite co-treated with monomethylarsonic acid co-treated with Cacodylic Acid] results in increased expression of DIRAS2 mRNA (PMID 34876320)
- [the compound co-treated with sodium arsenite co-treated with monomethylarsonic acid co-treated with Cacodylic Acid] results in increased expression of DLX1AS mRNA (PMID 34876320)
- [the compound co-treated with sodium arsenite co-treated with monomethylarsonic acid co-treated with Cacodylic Acid] results in decreased expression of DNAH10 mRNA (PMID 34876320)
- [the compound co-treated with sodium arsenite co-treated with monomethylarsonic acid co-treated with Cacodylic Acid] results in decreased expression of DNAI4 mRNA (PMID 34876320)
- [the compound co-treated with sodium arsenite co-treated with monomethylarsonic acid co-treated with Cacodylic Acid] results in increased expression of DNAJB13 mRNA (PMID 34876320)
- [the compound co-treated with sodium arsenite co-treated with monomethylarsonic acid co-treated with Cacodylic Acid] results in increased expression of DNAJB3 mRNA (PMID 34876320)
- [the compound co-treated with sodium arsenite co-treated with monomethylarsonic acid co-treated with Cacodylic Acid] results in decreased expression of DNASE1L2 mRNA (PMID 34876320)
- [the compound co-treated with sodium arsenite co-treated with monomethylarsonic acid co-treated with Cacodylic Acid] results in increased expression of DNASE1L3 mRNA (PMID 34876320)
- [the compound co-treated with sodium arsenite co-treated with monomethylarsonic acid co-treated with Cacodylic Acid] results in decreased expression of DNM3OS mRNA (PMID 34876320)
- [the compound co-treated with sodium arsenite co-treated with monomethylarsonic acid co-treated with Cacodylic Acid] results in increased expression of DOCK10 mRNA (PMID 34876320)
- [the compound co-treated with sodium arsenite co-treated with monomethylarsonic acid co-treated with Cacodylic Acid] results in increased expression of DOCK2 mRNA (PMID 34876320)
- [the compound co-treated with sodium arsenite co-treated with monomethylarsonic acid co-treated with Cacodylic Acid] results in increased expression of DOK3 mRNA (PMID 34876320)
- [the compound co-treated with sodium arsenite co-treated with monomethylarsonic acid co-treated with Cacodylic Acid] results in decreased expression of DRD3 mRNA (PMID 34876320)
- [the compound co-treated with sodium arsenite co-treated with monomethylarsonic acid co-treated with Cacodylic Acid] results in decreased expression of DUOX2 mRNA (PMID 34876320)
- [the compound co-treated with sodium arsenite co-treated with monomethylarsonic acid co-treated with Cacodylic Acid] results in decreased expression of DUOXA1 mRNA (PMID 34876320)
- [the compound co-treated with sodium arsenite co-treated with monomethylarsonic acid co-treated with Cacodylic Acid] results in decreased expression of DUOXA2 mRNA (PMID 34876320)
- [the compound co-treated with sodium arsenite co-treated with monomethylarsonic acid co-treated with Cacodylic Acid] results in decreased expression of DUSP1 mRNA (PMID 34876320)
- [the compound co-treated with sodium arsenite co-treated with monomethylarsonic acid co-treated with Cacodylic Acid] results in increased expression of DUSP2 mRNA (PMID 34876320)
- [the compound co-treated with sodium arsenite co-treated with monomethylarsonic acid co-treated with Cacodylic Acid] results in decreased expression of DUSP6 mRNA (PMID 34876320)
- [the compound co-treated with sodium arsenite co-treated with monomethylarsonic acid co-treated with Cacodylic Acid] results in increased expression of EAF2 mRNA (PMID 34876320)
- [the compound co-treated with sodium arsenite co-treated with monomethylarsonic acid co-treated with Cacodylic Acid] results in increased expression of EAR2 mRNA (PMID 34876320)
- [the compound co-treated with sodium arsenite co-treated with monomethylarsonic acid co-treated with Cacodylic Acid] results in increased expression of EDN1 mRNA (PMID 34876320)
- [the compound co-treated with sodium arsenite co-treated with monomethylarsonic acid co-treated with Cacodylic Acid] results in increased expression of EEF2-PS2 mRNA (PMID 34876320)
- [the compound co-treated with sodium arsenite co-treated with monomethylarsonic acid co-treated with Cacodylic Acid] results in increased expression of EFNA3 mRNA (PMID 34876320)
- [the compound co-treated with sodium arsenite co-treated with monomethylarsonic acid co-treated with Cacodylic Acid] results in increased expression of EGR3 mRNA (PMID 34876320)
- [the compound co-treated with sodium arsenite co-treated with monomethylarsonic acid co-treated with Cacodylic Acid] results in increased expression of ELFN2 mRNA (PMID 34876320)
- [the compound co-treated with sodium arsenite co-treated with monomethylarsonic acid co-treated with Cacodylic Acid] results in increased expression of ENDOU mRNA (PMID 34876320)
- [the compound co-treated with sodium arsenite co-treated with monomethylarsonic acid co-treated with Cacodylic Acid] results in decreased expression of EOMES mRNA (PMID 34876320)
- [the compound co-treated with sodium arsenite co-treated with monomethylarsonic acid co-treated with Cacodylic Acid] results in increased expression of EPM2A mRNA (PMID 34876320)
- [the compound co-treated with sodium arsenite co-treated with monomethylarsonic acid co-treated with Cacodylic Acid] results in decreased expression of EREG mRNA (PMID 34876320)
- [the compound co-treated with sodium arsenite co-treated with monomethylarsonic acid co-treated with Cacodylic Acid] results in decreased expression of ETNK2 mRNA (PMID 34876320)
- [the compound co-treated with sodium arsenite co-treated with monomethylarsonic acid co-treated with Cacodylic Acid] results in increased expression of ETS1 mRNA (PMID 34876320)
- [the compound co-treated with sodium arsenite co-treated with monomethylarsonic acid co-treated with Cacodylic Acid] results in decreased expression of EXPH5 mRNA (PMID 34876320)
- [the compound co-treated with sodium arsenite co-treated with monomethylarsonic acid co-treated with Cacodylic Acid] results in increased expression of FABP1 mRNA (PMID 34876320)
- [the compound co-treated with sodium arsenite co-treated with monomethylarsonic acid co-treated with Cacodylic Acid] results in increased expression of FABP3 mRNA (PMID 34876320)
- [the compound co-treated with sodium arsenite co-treated with monomethylarsonic acid co-treated with Cacodylic Acid] results in decreased expression of FAM151A mRNA (PMID 34876320)
- [the compound co-treated with sodium arsenite co-treated with monomethylarsonic acid co-treated with Cacodylic Acid] results in decreased expression of FAM161B mRNA (PMID 34876320)
- [the compound co-treated with sodium arsenite co-treated with monomethylarsonic acid co-treated with Cacodylic Acid] results in increased expression of FAM169B mRNA (PMID 34876320)
- [the compound co-treated with sodium arsenite co-treated with monomethylarsonic acid co-treated with Cacodylic Acid] results in increased expression of FAM89A mRNA (PMID 34876320)
- [the compound co-treated with sodium arsenite co-treated with monomethylarsonic acid co-treated with Cacodylic Acid] results in increased expression of FBP1 mRNA (PMID 34876320)
- [the compound co-treated with sodium arsenite co-treated with monomethylarsonic acid co-treated with Cacodylic Acid] results in decreased expression of FBXL22 mRNA (PMID 34876320)
- [the compound co-treated with sodium arsenite co-treated with monomethylarsonic acid co-treated with Cacodylic Acid] results in decreased expression of FBXO24 mRNA (PMID 34876320)
- [the compound co-treated with sodium arsenite co-treated with monomethylarsonic acid co-treated with Cacodylic Acid] results in increased expression of FCER2A mRNA (PMID 34876320)
- [the compound co-treated with sodium arsenite co-treated with monomethylarsonic acid co-treated with Cacodylic Acid] results in increased expression of FCRL1 mRNA (PMID 34876320)
- [the compound co-treated with sodium arsenite co-treated with monomethylarsonic acid co-treated with Cacodylic Acid] results in increased expression of FCRLA mRNA (PMID 34876320)
- [the compound co-treated with sodium arsenite co-treated with monomethylarsonic acid co-treated with Cacodylic Acid] results in increased expression of FDFT1 mRNA (PMID 34876320)
- [the compound co-treated with sodium arsenite co-treated with monomethylarsonic acid co-treated with Cacodylic Acid] results in increased expression of FDPS mRNA (PMID 34876320)
- [the compound co-treated with sodium arsenite co-treated with monomethylarsonic acid co-treated with Cacodylic Acid] results in decreased expression of FER1L5 mRNA (PMID 34876320)
- [the compound co-treated with sodium arsenite co-treated with monomethylarsonic acid co-treated with Cacodylic Acid] results in increased expression of FFAR1 mRNA (PMID 34876320)
- [the compound co-treated with sodium arsenite co-treated with monomethylarsonic acid co-treated with Cacodylic Acid] results in decreased expression of FGF11 mRNA (PMID 34876320)
- [the compound co-treated with sodium arsenite co-treated with monomethylarsonic acid co-treated with Cacodylic Acid] results in increased expression of FGFBP3 mRNA (PMID 34876320)
- [the compound co-treated with sodium arsenite co-treated with monomethylarsonic acid co-treated with Cacodylic Acid] results in increased expression of FGR mRNA (PMID 34876320)
- [the compound co-treated with sodium arsenite co-treated with monomethylarsonic acid co-treated with Cacodylic Acid] results in increased expression of FLACC1 mRNA (PMID 34876320)
- [the compound co-treated with sodium arsenite co-treated with monomethylarsonic acid co-treated with Cacodylic Acid] results in increased expression of FLI1 mRNA (PMID 34876320)
- [the compound co-treated with sodium arsenite co-treated with monomethylarsonic acid co-treated with Cacodylic Acid] results in increased expression of FLNC mRNA (PMID 34876320)
- [the compound co-treated with sodium arsenite co-treated with monomethylarsonic acid co-treated with Cacodylic Acid] results in increased expression of FLT3 mRNA (PMID 34876320)
- [the compound co-treated with sodium arsenite co-treated with monomethylarsonic acid co-treated with Cacodylic Acid] results in increased expression of FNDC10 mRNA (PMID 34876320)
- Folic Acid affects the reaction [FOLR2 gene mutant form results in increased susceptibility to the compound] (PMID 11749123)
- FOLR2 gene mutant form results in increased susceptibility to the compound (PMID 11749123, 16620997)
- [the compound co-treated with sodium arsenite co-treated with monomethylarsonic acid co-treated with Cacodylic Acid] results in decreased expression of FOS mRNA (PMID 34876320)
- [the compound co-treated with sodium arsenite co-treated with monomethylarsonic acid co-treated with Cacodylic Acid] results in decreased expression of FPR1 mRNA (PMID 34876320)
- [the compound co-treated with sodium arsenite co-treated with monomethylarsonic acid co-treated with Cacodylic Acid] results in increased expression of FSCN1 mRNA (PMID 34876320)
- [the compound co-treated with sodium arsenite co-treated with monomethylarsonic acid co-treated with Cacodylic Acid] results in decreased expression of FUT1 mRNA (PMID 34876320)
- Metformin inhibits the reaction [[the compound results in increased abundance of Arsenic] which results in increased expression of G6PC1 mRNA] (PMID 37759824)
- Resveratrol inhibits the reaction [[the compound results in increased abundance of Arsenic] which results in increased expression of G6PC1 mRNA] (PMID 37759824)
- [the compound results in increased abundance of Arsenic] which results in increased expression of G6PC1 mRNA (PMID 37759824)
- [the compound co-treated with sodium arsenite co-treated with monomethylarsonic acid co-treated with Cacodylic Acid] results in decreased expression of GADD45A mRNA (PMID 34876320)
- the compound inhibits the reaction [NR3C1 protein binds to GAS5 mRNA] (PMID 29132937)
- [the compound co-treated with sodium arsenite co-treated with monomethylarsonic acid co-treated with Cacodylic Acid] results in increased expression of GBP4 mRNA (PMID 34876320)
- [the compound co-treated with sodium arsenite co-treated with monomethylarsonic acid co-treated with Cacodylic Acid] results in increased expression of GBP9 mRNA (PMID 34876320)
- [the compound co-treated with sodium arsenite co-treated with monomethylarsonic acid co-treated with Cacodylic Acid] results in decreased expression of GCH1 mRNA (PMID 34876320)
- Metformin inhibits the reaction [[the compound results in increased abundance of Arsenic] which results in decreased expression of GCK mRNA] (PMID 37759824)
- Resveratrol inhibits the reaction [[the compound results in increased abundance of Arsenic] which results in decreased expression of GCK mRNA] (PMID 37759824)
- [the compound results in increased abundance of Arsenic] which results in decreased expression of GCK mRNA (PMID 37759824)
- [the compound co-treated with sodium arsenite co-treated with monomethylarsonic acid co-treated with Cacodylic Acid] results in increased expression of GCSAM mRNA (PMID 34876320)
- [the compound co-treated with sodium arsenite co-treated with monomethylarsonic acid co-treated with Cacodylic Acid] results in increased expression of GDF15 mRNA (PMID 34876320)
- [the compound co-treated with sodium arsenite co-treated with monomethylarsonic acid co-treated with Cacodylic Acid] results in increased expression of GIMAP5 mRNA (PMID 34876320)
- [the compound co-treated with sodium arsenite co-treated with monomethylarsonic acid co-treated with Cacodylic Acid] results in increased expression of GIMAP6 mRNA (PMID 34876320)
- [the compound co-treated with sodium arsenite co-treated with monomethylarsonic acid co-treated with Cacodylic Acid] results in increased expression of GIMAP8 mRNA (PMID 34876320)
- [the compound co-treated with sodium arsenite co-treated with monomethylarsonic acid co-treated with Cacodylic Acid] results in increased expression of GLI1 mRNA (PMID 34876320)
- [the compound co-treated with sodium arsenite co-treated with monomethylarsonic acid co-treated with Cacodylic Acid] results in decreased expression of GLRB mRNA (PMID 34876320)
- [the compound co-treated with sodium arsenite co-treated with monomethylarsonic acid co-treated with Cacodylic Acid] results in increased expression of GNA15 mRNA (PMID 34876320)
- [the compound co-treated with sodium arsenite co-treated with monomethylarsonic acid co-treated with Cacodylic Acid] results in increased expression of GNAT1 mRNA (PMID 34876320)
- [the compound co-treated with sodium arsenite co-treated with monomethylarsonic acid co-treated with Cacodylic Acid] results in increased expression of GPR132 mRNA (PMID 34876320)
- [the compound co-treated with sodium arsenite co-treated with monomethylarsonic acid co-treated with Cacodylic Acid] results in increased expression of GPR157 mRNA (PMID 34876320)
- [the compound co-treated with sodium arsenite co-treated with monomethylarsonic acid co-treated with Cacodylic Acid] results in decreased expression of GPR17 mRNA (PMID 34876320)
- [the compound co-treated with sodium arsenite co-treated with monomethylarsonic acid co-treated with Cacodylic Acid] results in increased expression of GPR174 mRNA (PMID 34876320)
- [the compound co-treated with sodium arsenite co-treated with monomethylarsonic acid co-treated with Cacodylic Acid] results in increased expression of GPR179 mRNA (PMID 34876320)
- [the compound co-treated with sodium arsenite co-treated with monomethylarsonic acid co-treated with Cacodylic Acid] results in increased expression of GPR18 mRNA (PMID 34876320)
- [the compound co-treated with sodium arsenite co-treated with monomethylarsonic acid co-treated with Cacodylic Acid] results in increased expression of GPR183 mRNA (PMID 34876320)
- [the compound co-treated with sodium arsenite co-treated with monomethylarsonic acid co-treated with Cacodylic Acid] results in increased expression of GPR34 mRNA (PMID 34876320)
- Metformin inhibits the reaction [[the compound results in increased abundance of Arsenic] which results in increased expression of GPT protein] (PMID 37759824)
- Resveratrol inhibits the reaction [[the compound results in increased abundance of Arsenic] which results in increased expression of GPT protein] (PMID 37759824)
- [the compound results in increased abundance of Arsenic] which results in increased expression of GPT protein (PMID 37759824)
- [the compound co-treated with sodium arsenite co-treated with monomethylarsonic acid co-treated with Cacodylic Acid] results in decreased expression of GPX7 mRNA (PMID 34876320)
- [the compound co-treated with sodium arsenite co-treated with monomethylarsonic acid co-treated with Cacodylic Acid] results in increased expression of GRAMD2A mRNA (PMID 34876320)
- [the compound co-treated with sodium arsenite co-treated with monomethylarsonic acid co-treated with Cacodylic Acid] results in increased expression of GRAP mRNA (PMID 34876320)
- Metformin inhibits the reaction [[the compound results in increased abundance of Arsenic] which results in decreased expression of GSR protein] (PMID 37759824)
- Resveratrol inhibits the reaction [[the compound results in increased abundance of Arsenic] which results in decreased expression of GSR protein] (PMID 37759824)
- [the compound results in increased abundance of Arsenic] which results in decreased expression of GSR protein (PMID 37759824)
- [the compound co-treated with sodium arsenite co-treated with monomethylarsonic acid co-treated with Cacodylic Acid] results in decreased expression of GUCA1B mRNA (PMID 34876320)
- [the compound co-treated with sodium arsenite co-treated with monomethylarsonic acid co-treated with Cacodylic Acid] results in increased expression of GZMK mRNA (PMID 34876320)
- [the compound co-treated with sodium arsenite co-treated with monomethylarsonic acid co-treated with Cacodylic Acid] results in increased expression of H2-DMB2 mRNA (PMID 34876320)
- [the compound co-treated with sodium arsenite co-treated with monomethylarsonic acid co-treated with Cacodylic Acid] results in increased expression of H2-EB2 mRNA (PMID 34876320)
- [the compound co-treated with sodium arsenite co-treated with monomethylarsonic acid co-treated with Cacodylic Acid] results in increased expression of H2-M2 mRNA (PMID 34876320)
- [the compound co-treated with sodium arsenite co-treated with monomethylarsonic acid co-treated with Cacodylic Acid] results in increased expression of H2-OA mRNA (PMID 34876320)
- [the compound co-treated with sodium arsenite co-treated with monomethylarsonic acid co-treated with Cacodylic Acid] results in increased expression of H2-OB mRNA (PMID 34876320)
- [the compound co-treated with sodium arsenite co-treated with monomethylarsonic acid co-treated with Cacodylic Acid] results in decreased expression of H2-Q3 mRNA (PMID 34876320)
- [the compound co-treated with sodium arsenite co-treated with monomethylarsonic acid co-treated with Cacodylic Acid] results in decreased expression of H4C14 mRNA (PMID 34876320)
- [the compound co-treated with sodium arsenite co-treated with monomethylarsonic acid co-treated with Cacodylic Acid] results in increased expression of HAAO mRNA (PMID 34876320)
- [the compound co-treated with sodium arsenite co-treated with monomethylarsonic acid co-treated with Cacodylic Acid] results in increased expression of HCLS1 mRNA (PMID 34876320)
- [the compound co-treated with sodium arsenite co-treated with monomethylarsonic acid co-treated with Cacodylic Acid] results in increased expression of HCN2 mRNA (PMID 34876320)
- Fluoxetine affects the reaction [the compound affects the expression of HDAC2 protein] (PMID 24952232)
- [the compound co-treated with sodium arsenite co-treated with monomethylarsonic acid co-treated with Cacodylic Acid] results in increased expression of HDC mRNA (PMID 34876320)
- [the compound co-treated with sodium arsenite co-treated with monomethylarsonic acid co-treated with Cacodylic Acid] results in increased expression of HHAT mRNA (PMID 34876320)
- [the compound co-treated with sodium arsenite co-treated with monomethylarsonic acid co-treated with Cacodylic Acid] results in increased expression of HHEX mRNA (PMID 34876320)
- [the compound co-treated with sodium arsenite co-treated with monomethylarsonic acid co-treated with Cacodylic Acid] results in decreased expression of HK2 mRNA (PMID 34876320)
- [the compound co-treated with sodium arsenite co-treated with monomethylarsonic acid co-treated with Cacodylic Acid] results in increased expression of HMGB1-PS8 mRNA (PMID 34876320)
- [the compound co-treated with sodium arsenite co-treated with monomethylarsonic acid co-treated with Cacodylic Acid] results in increased expression of HMGCS1 mRNA (PMID 34876320)
- [the compound co-treated with sodium arsenite co-treated with monomethylarsonic acid co-treated with Cacodylic Acid] results in increased expression of HMGCS2 mRNA (PMID 34876320)

Compound: sodium arsenate (MeSH C009277)
